BI1
Organism: Homo sapiens
Source: UniProt family, family

Members (6):
1. FAIM2, GHITM, GRINA, TMBIM1, TMBIM4, TMBIM6